Reaction: 3 S-adenosyl-L-homocysteine (MNXM1102167) + 3 H(+) (MNXM1) + 3 glutathione (MNXM490899) + 3 an oxidized thioredoxin (MNXM729078) + trimethylarsine (MNXM88044) = 3 S-adenosyl-L-methionine (MNXM1363767) + 3 a reduced thioredoxin (MNXM741335) + arsenic triglutathione (MNXM819597)
Mass and charge balanced.

The same reaction in each source database:
- MetaCyc: 3 S-adenosyl-L-methionine + arsenic triglutathione + 3 a reduced thioredoxin => 3 S-adenosyl-L-homocysteine + trimethylarsane + 3 glutathione + 3 an oxidized thioredoxin + 3 H+

Names: arsenite methyltransferase
EC numbers: 2.1.1.137 (arsenite methyltransferase)
Source identifiers: MetaCyc RXN-21028
MetaNetX MNXR165225
